Pathway figure: Ingenuity Pathways Analysis of the identified methylated targets
Paper: Reduced Representation Bisulfite Sequencing Determination of Distinctive DNA Hypermethylated Genes in the Progression to Colon Cancer in African Americans. Hassan Ashktorab, et al. Gastroenterol Res Pract. 2016;2016:2102674. PMC5023837, Figure 2
Text mining of the figure suggests these Homo sapiens genes: CP, NKX6-2, CTNNB1, MMP3, TRAF7, MAPT, PRKAB2, HSPB7, AKAP9, XIST, TEKT4, MIA3, NEFM

Caption: Ingenuity Pathways Analysis of the identified methylated targets. L3MBTL1 (a), NKX6-2 (b), PREX1 (c), TRAF7 (d), PRDM14 (e), and NEFM (f). CP: Conical Pathway.
